MNXR205218: reaction in the MetaNetX namespace

Reaction: UDP + nLc5Cer = UDP-N-acetyl-alpha-D-glucosamine + Paragloboside
Not balanced or not checked.

The same reaction in each source database:
- VMH HMR_0889: UDP-N-acetyl-alpha-D-glucosamine(2-) + Paragloboside => h + UDP + nLc5Cer
